# lidocaine amidohydrolase
KEGG reaction R08300

## Equation
Lidocaine + H2O <=> 2,6-Dimethylaniline + N,N-Diethylglycine

## Compounds
* H2O (C00001, H2O)
* Lidocaine (C07073, C14H22N2O)
* 2,6-Dimethylaniline (C11004, C8H11N)
* N,N-Diethylglycine (C16647, C6H13NO2)

## Substrate-product pairs
* Lidocaine / N,N-Diethylglycine (RC00090)
* Lidocaine / 2,6-Dimethylaniline (RC00416)

## Pathways
* Drug metabolism - cytochrome P450 (map00982)

## Enzymes
* carboxylesterase (EC 3.1.1.1)

## Comment
* carboxylesterases (ec 3.1.1.1) also have some amidohydrolase activities
